Pathway figure: Integrin-dependent adhesion and tensile force mechanotransduction modulate cellular behavior
Paper: Modeling the Mechanobiology of Cancer Cell Migration Using 3D Biomimetic Hydrogels. Xabier Morales, et al. Gels. 2021 Mar;7(1):17. PMC7930983, F3
Automatic matches of the figure's words to Homo sapiens gene names (unchecked): RHOA, CDC42, RAC1

Caption: Integrin-dependent adhesion and tensile force mechanotransduction modulate cellular behavior. Cells dynamically probe the biomechanical properties of the surrounding ECM using a host of cell surface receptors including, integrins and syndecans, and activate intracellular signaling pathways accordingly. Soft substrates are not strong enough to activate integrin-mediated signaling and the subsequent mechanotransduction of tensile forces. Consequently, integrins exhibit a low-affinity configuration that hinders either the stabilization of FAs or the actin cytoskeleton rearrangement. In fact, the softness of the matrix elicits the endocytosis and degradation of integrins, enhancing this effect. In contrast, rigid substrates promote integrin recruitment and their effective anchoring to the ECM in a stiffness-dependent manner. Likewise, the cell glycocalyx is compressed by the ECM fibers, which mechanically stresses the integrins, upregulating their activation. Accordingly, integrin activation triggers vinculin coupling and the subsequent activation of the focal adhesion kinase (FAK)/Src complexes that stabilize the FA clutches. Mature FAs bind to actomyosin machinery to sustain the contractile forces required during cell spread. Similarly, syndecan-matrix interaction can activate myosin II to promote cell contractibility and migration in a feedforward positive loop. The mechanotransduction of ECM-derived tensile forces also promotes the YES-associated protein (YAP)/TAZ complex translocation into the nucleus, which triggers the transcription of many oncogenes involved in MET processes. On the other hand, FAK/Src produces downstream signaling events, regulating the activity of Rho GTPases. The crosstalk between RhoA and Rac1 controls the mechanosensitivity of the ECM and provides high cellular plasticity to adapt cell´s mechanobiology to the ECM properties. Indeed, RhoA activates ROCK-signaling concomitant with MLC activation, which stimulates actomyosin contractility and FA assembly. In parallel, the expression of Rac1 and Cdc42 at the leading edge induces the extent of actin-rich membrane protrusions -i.e., lamellipodia and filopodia- promoting directed cell migration. Furthermore, FAK-mediated signaling also promotes pro-survival and invasiveness signals via Rac1/PI3K/AKT pathway. Therefore, the biomechanical properties of the ECM largely determine efficient integrin-dependent adhesion and stress mechanotransduction, which stimulate Rho GTPase signaling and trigger oncogene transcription. Accordingly, these events modulate cell behavior, favoring tumor cell transformation and proliferation, survival, and/or invasion phenomena.
